Caption: Schematic showing the relevant components of C4 biochemistry and the theoretical impacts of light fluctuations on C4 and C3cycle coordination. A, A simplified diagram shows two types of C4 pathways, NADP-ME and NAD-ME. The PEP-CK pathway is absent. B, A high to low light transition results in a transient overpumping of CO2 into and subsequent CO2 leakage out of the bundle sheath. C, A low to high light transition results in higher rates of Rubisco oxygenation. The relative substrate size represents the concentration gradient between the mesophyll and bundle sheath cells based on measured data (see text). Metabolites are black, enzymes are blue, and cofactors are gray. Terms are abbreviated as follows: oxaloacetate (OA), malate (M), pyruvate (Pyr), PEP carboxylase (PEPC), NADP-malate dehydrogenase (NADP-MDH), Asp aminotransferase (AspAT), NAD malic enzyme (NAD-ME), Ala aminotransferase (AlaAT), and Pyr phosphate dikinase (PPDK).
Paper: The Impacts of Fluctuating Light on Crop Performance. Rebecca A. Slattery, et al. Plant Physiol. 2018 Feb;176(2):990-1003. PMC5813574, F3
Pathway figure: Schematic showing the relevant components of C4 biochemistry and the theoretical impacts of light fluctuations on C4 and C3cycle coordination
